EC 2.5.1.21: squalene synthase (BRENDA) (part 4 of 5)
Reaction: 2 (2E,6E)-farnesyl diphosphate + NAD(P)H + H+ = squalene + 2 diphosphate + NAD(P)+

Furubayashi, M.; Li, L.; Katabami, A.; Saito, K.; Umeno, D. Directed evolution of squalene synthase for dehydrosqualene biosynthesis (2014), FEBS Lett., 588, 3375-3381.
Organisms: Homo sapiens, Saccharomyces cerevisiae, Thermosynechococcus vestitus
Protein: FDFT1 (P37268) (gene hsqs) [Homo sapiens]; SQS1 (P53866) (gene ysqs) [Saccharomyces cerevisiae]; gene tsqs [Thermosynechococcus vestitus]
Function: metabolism (squalene synthase catalyzes the first step of sterol/hopanoid biosynthesis in the organism) [Thermosynechococcus vestitus, Homo sapiens, Saccharomyces cerevisiae]
Variants: construction of a mutant containing three synonymous mutations G1125A, T1128C, T1176C and one nonsynonymous mutation G856A, which corresponds to Gly286Ser exchange, by gene replacement. Various mutations clustered around the residues that are important for NADPH binding effectively convert SQS into a dehydrosqualene synthase, overview [Saccharomyces cerevisiae]; various mutations clustered around the residues that are important for NADPH binding effectively convert SQS into a dehydrosqualene synthase, overview [Thermosynechococcus vestitus, Homo sapiens]; Q33R/D34N/S38N (the mutations do not affect the enzyme activity) [Homo sapiens]
Cloning: Escherichia coli codon-optimized gene tsqs, recombinant expression of wild-type and endgineered enzymes in Escherichia coli strain XL1-Blue, coexpression with gene crtN encoding DSQ desaturase from Staphylococcus aureus in Escherichia coli results in carotinoid production and accumulation of C30 carotenoid pigments, which does not happen with coexpression of gene crtI encoding Pantoea ananatis phytoene desaturase, carotenoid pigment analysis, overview [Thermosynechococcus vestitus]; gene hsqs, recombinant expression of a truncated Q33R/D34N/S38N mutant lacking 30 N-terminal residues and 47 C-terminal residues in Escherichia coli strain XL1-Blue, coexpression with gene crtN encoding DSQ desaturase from Staphylococcus aureus in Escherichia coli results in carotinoid production and accumulation of C30 carotenoid pigments, which does not happen with coexpression of gene crtI encoding Pantoea ananatis phytoene desaturase, carotenoid pigment analysis, overview [Homo sapiens]; gene ysqs, recombinant expression of wild-type and endgineered enzymes in Escherichia coli strain XL1-Blue, coexpression with gene crtN encoding DSQ desaturase from Staphylococcus aureus in Escherichia coli results in carotinoid production and accumulation of C30 carotenoid pigments, which does not happen with coexpression of gene crtI encoding Pantoea ananatis phytoene desaturase, carotenoid pigment analysis, overview [Saccharomyces cerevisiae]
Names used: Erg9 [Saccharomyces cerevisiae]; SQS [Thermosynechococcus vestitus, Homo sapiens, Saccharomyces cerevisiae]

Katabami, A.; Li, L.; Iwasaki, M.; Furubayashi, M.; Saito, K.; Umeno, D. Production of squalene by squalene synthases and their truncated mutants in Escherichia coli (2015), J. Biosci. Bioeng., 119, 165-171.
Organisms: Homo sapiens, Thermosynechococcus vestitus
Protein: FDFT1 (P37268) (gene hsqs) [Homo sapiens]; gene tsqs [Thermosynechococcus vestitus]
Natural substrates and products: 2 (2E,6E)-farnesyl diphosphate + NADPH + H+ -> squalene + 2 diphosphate + NADP+ [Thermosynechococcus vestitus, Homo sapiens]
Cofactors: NADPH [Thermosynechococcus vestitus, Homo sapiens]
kcat/KM: 510 mM-1 s-1 for (2E,6E)-farnesyl diphosphate (pH and temperature not specified in the publication, recombinant enzyme) [Homo sapiens]; 1800 mM-1 s-1 for (2E,6E)-farnesyl diphosphate (pH and temperature not specified in the publication, recombinant enzyme) [Thermosynechococcus vestitus]
Function: physiological function (squalene is biosynthesized via the head-to-head condensation of two molecules of farnesyl diphosphate, which is catalyzed by the single enzyme squalene synthase. Squalene is a precursor of thousands of bioactive triterpenoids) [Thermosynechococcus vestitus, Homo sapiens]
Localisation: membrane (bound) [Thermosynechococcus vestitus]; membrane (bound, the membrane-binding domains of the human enzyme are 30 residues of the N-terminus and 47 residues of the C-terminus) [Homo sapiens]
Variants: significant truncation of squalene synthase at the C-terminus retains partial cellular activity. Construction of a squalene-producing strain as a convenient platform for gene discovery and the construction of the pathway toward natural and non-natural hopanoids/steroids. Using farnesyl diphosphate as the starting material, squalene is produced by the exogenously expressed squalene synthase, SQS, in Escherichia coli. The production of squalene can be enhanced by overexpressing the rate-limiting steps, enzyme isopentenyl-diphosphate DELTA-isomerase, Idi EC 5.3.3.2, or/and adding an alternative supply route, i.e. the MEV pathway, overview [Thermosynechococcus vestitus, Homo sapiens]
Cloning: gene hsqs, recombinant functional expression of mutant enzyme with truncated membrane-binding domains, i.e. 30 residues of the N-terminus and 47 residues of the C-terminus, in Escherichia coli strain XL1-Blue, performance of the squalene hyperproducing strain is best at 37°C [Homo sapiens]; gene tsqs, recombinant functional expression of wild-type full-length enzyme in Escherichia coli strain XL1-Blue, performance of the squalene hyperproducing strain is best at 37°C [Thermosynechococcus vestitus]
Application: industry (squalene has industrial value as a lubricant, health promoting agent, and/or drop-in biofuel, establishment of an efficient Escherichia coli-based system for squalene production) [Thermosynechococcus vestitus, Homo sapiens]
Names used: SQS [Thermosynechococcus vestitus]

Huang, D.; Yao, Y.; Zhang, H.; Mei, Z.; Wang, R.; Feng, L.; Liu, B. Directed optimization of a newly identified squalene synthase from Mortierella alpine based on sequence truncation and site-directed mutagenesis (2015), J. Ind. Microbiol. Biotechnol., 42, 1341-1352.
Organisms: Mortierella alpina, Mortierella alpina ATCC 32222
Protein: A0A0K2F2K4 (gene SQS) [Mortierella alpina, Mortierella alpina ATCC 32222]
Natural substrates and products: 2 (2E,6E)-farnesyl diphosphate + NADPH + H+ -> squalene + 2 diphosphate + NADP+ [Mortierella alpina, Mortierella alpina ATCC 32222]
Cofactors: NADPH (dependent on) [Mortierella alpina]
Metals and ions: Mg2+ (required) [Mortierella alpina]
KM: Michaelis-Menten kinetic model [Mortierella alpina]; 0.0052 mM for (2E,6E)-farnesyl diphosphate (pH 7.2, 37°C, recombinant mutant enzyme) [Mortierella alpina]; 0.242 mM for NADPH (pH 7.2, 37°C, recombinant mutant E186K enzyme) [Mortierella alpina]
kcat: 0.48 s-1 for (2E,6E)-farnesyl diphosphate (pH 7.2, 37°C, recombinant mutant E186K enzyme) [Mortierella alpina]
kcat/KM: 90 mM-1 s-1 for (2E,6E)-farnesyl diphosphate (pH 7.2, 37°C, recombinant mutant E186K enzyme) [Mortierella alpina]
Function: evolution (the enzyme belongs to the isoprenoid biosynthesis enzymes class 1 superfamily) [Mortierella alpina]; metabolism (the enzyme is a key enzyme in the isoprenoid biosynthesis) [Mortierella alpina]; structure homology modelling using the crystal structure of human squalene synthase, PDB ID 1EZFB, as template, overview [Mortierella alpina]
Variants: E186K (site-directed mutagenesis, the engineered enzyme E186K mutant mMaSQSDELTAC17 shows a 3.4fold improvement in catalytic efficiency (kcat/Km) compared to the control) [Mortierella alpina]
Subunits: x * 46000, recombinant enzyme, SDS-PAGE [Mortierella alpina]
Molecular weight: 46000 Da (x * 46000, recombinant enzyme, SDS-PAGE) [Mortierella alpina]
pH optimum: 7.2 [Mortierella alpina]
pH range: 6.9-9 (activity range, profile overview) [Mortierella alpina]
Temperature optimum: 37 °C [Mortierella alpina]
Temperature range: 15-55 °C (activity range, profile overview) [Mortierella alpina]
Cloning: gene SQS, DNA and amino acid sequence determination and analysis, phylogenetic analysis and tree, recombinant expression in Escherichia coli strain BL21(DE3) [Mortierella alpina]
Purification: recombinant enzyme from Escherichia coli strain BL21(DE3) [Mortierella alpina]
Application: synthesis (the engineered enzym emutant mMaSQS?C17 (E186K) is a potential candidate of the terpenes and steroids synthesis employed for synthetic biology) [Mortierella alpina]
Names used: SQS [Mortierella alpina]

Hong, W.K.; Heo, S.Y.; Park, H.M.; Kim, C.H.; Sohn, J.H.; Kondo, A.; Seo, J.W. Characterization of a squalene synthase from the thraustochytrid microalga Aurantiochytrium sp. KRS101 (2013), J. Microbiol. Biotechnol., 23, 759-765.
Organisms: Aurantiochytrium sp. KRS101
Protein: U3KZM8 (gene krsSQS)
Natural substrates and products: 2 (2E,6E)-farnesyl diphosphate + NADPH + H+ -> squalene + 2 diphosphate + NADP+
Substrates and products: 2 (2E,6E)-farnesyl diphosphate + NADPH + H+ -> squalene + 2 diphosphate + NADP+ (the enzyme initially catalyzes the condensation of two molecules of farnesyl diphosphate (FPP) to form presqualene diphosphate (PSPP), and next converting PSPP to squalene in a reaction requiring NADPH and Mg2+; product: product analysis by GC-MS analysis)
Cofactors: NADPH (dependent on)
Metals and ions: Mg2+ (required)
Function: metabolism (the enzyme catalyzes the first dedicated step in the biosynthesis of sterols and other triterpenoids); physiological function (enzyme SQS plays an important role in regulating isoprenoid biosynthesis in eukaryotes)
Localisation: membrane (bound)
Subunits: x * 42700-43300, recombinant His6-tagged enzyme, SDS-PAGE
pH optimum: 7.2 (assay at)
Temperature optimum: 37 °C (assay at)
Cloning: gene krsSQS, DNA and amino acid sequence determination and analysis, phylogenetic analysis, functional recombinant expression of soluble His6-tagged enzyme in Escherichia coli strain BL21(DE3)
Purification: recombinant soluble His6-tagged enzyme from Escherichia coli strain BL21(DE3) by nickel affinity chromatography
Names used: SQS

Saito, K.; Shirasago, Y.; Suzuki, T.; Aizaki, H.; Hanada, K.; Wakita, T.; Nishijima, M.; Fukasawa, M. Targeting cellular squalene synthase, an enzyme essential for cholesterol biosynthesis, is a potential antiviral strategy against hepatitis C virus (2015), J. Virol., 89, 2220-2232.
Organisms: Homo sapiens
Protein: FDFT1 (P37268) (gene FDFT1)
Inhibitors (-): YM-53601; zaragozic acid A
Function: malfunction (the SQS inhibitors YM-53601 and zaragozic acid A decrease hepatitis C virus RNA, protein, and progeny production in HCV-infected cells without affecting cell viability, using the HCV JFH-1 strain and human hepatoma Huh-7.5.1-derived cells. siRNA-mediated knockdown of SQS leads to significantly reduced HCV production, confirming the enzyme acts as an antiviral target. A metabolic labeling study demonstrates that enzyme inhibitor YM-53601 suppresses the biosynthesis of cholesterol and cholesteryl esters at antiviral concentrations)
Source tissue: hepatoma cell; Huh-7.5.1 cell
Variants: siRNA-mediated knockdown of SQS in hepatoma cells
Cloning: gene FDFT1, quantitative reverse transcription-PCR enzyme expression analysis
Application: drug development (enzyme SQS is a potential target for antiviral strategies against hepatitis C virus)
Names used: SQS

Sanchita, S.; Singh, G.; Sharma, A. In silico study of binding motifs in squalene synthase enzyme of secondary metabolic pathway of Solanaceae [corrected] (2014), Mol. Biol. Rep., 41, 7201-7208.
Organisms: Withania somnifera
Protein: SQS (H9L9T8) (two genes)
Natural substrates and products: 2 (2E,6E)-farnesyl diphosphate + NADPH + H+ -> squalene + 2 diphosphate + NADP+
Cofactors: NADPH
Metals and ions: Mg2+ (required)
Function: homology modelling of SQS enzyme of Withania somnifera for the prediction of three-dimensional structure, molecular docking study of considered substrates, overview; physiological function (SQS play an important regulatory role in phytosterol biosynthetic pathway)
Localisation: endoplasmic reticulum (associated enzyme with C-terminus anchored in the endoplasmic reticulum membrane and the N-terminus including active site is exposed in the cytosol)
Cloning: two genes SQS, DA and amino acid sequence determination and analysis, sequence comparisons, phylogenetic analysis
Names used: SQS

Patel, N.; Patel, P.; Kendurkar, S.; Thulasiram, H.; Khan, B. Overexpression of squalene synthase in Withania somnifera leads to enhanced withanolide biosynthesis (2015), Plant Cell Tissue Organ Cult., 122, 409-420.
Organisms: Withania somnifera
Protein: SQS (H9L9T8) (gene WsSQS)
Natural substrates and products: 2 (2E,6E)-farnesyl diphosphate + NADPH + H+ -> squalene + 2 diphosphate + NADP+
Cofactors: NADPH
Function: malfunction (enzyme overexpression in transgenic Withania somnifera plants affects the shoot elongation and multiplication, phenotype, overview); metabolism (enzyme SQS operates at a branch point of the withanolide biosynthetic pathway regulating the metabolic flux and catalyzes the first committed step leading to the synthesis of different withanolides)
Localisation: membrane (a membrane associated enzyme); microsome
Source tissue: leaf; the age and type of donor tissue play crucial roles in the biochemistry of subsequent cultures lines. In vitro cultures have differential capacity to synthesize secondary metabolites depending on the morphological nature of type of explant utilized; root; stem
Variants: total withanolide content of enzyme overexpressing plants, WsSQS T0 transformed plants, and tissue distribution, overview
Subunits: x * 47000, SDS-PAGE
Molecular weight: 47000 Da (x * 47000, SDS-PAGE)
pH optimum: 8 (assay at)
Temperature optimum: 30 °C (assay at)
Cloning: gene WsSQS, generation of T0 Withania somnifera plants overexpressing squalene synthase by Agrobacterium tumefaciens strain GV2260 mediated transformation using high-expression pCAMBIA 1301 vector under the control of the constitutive CaMV 35S promoter, quantitative RT-PCR enzyme expression analysis. Accumulation of SQS mRNA in the leaves and roots, and less in stems of transgenic plants, as well as tissue-specific accumulation of withanolides. Withaferin A and Withanolide A increase up to 2.0-2.5fold whereas the concentration of Withanolide B and Withanone reach only 1.2 and 1.3fold, respectively
Purification: partially purified recombinant enzyme in microsomes is further purified by ultracentrifugation
Names used: SQS

Kajikawa, M.; Kinohira, S.; Ando, A.; Shimoyama, M.; Kato, M.; Fukuzawa, H. Accumulation of squalene in a microalga Chlamydomonas reinhardtii by genetic modification of squalene synthase and squalene epoxidase genes (2015), PLoS ONE, 10, e0120446.
Organisms: Chlamydomonas reinhardtii
Protein: gene CrSQS
Natural substrates and products: 2 (2E,6E)-farnesyl diphosphate + NADPH + H+ -> squalene + 2 diphosphate + NADP+
Cofactors: NADPH (dependent on)
Metals and ions: Mg2+ (the enzyme requires either Mg2+ or Mn2+ as metal cofactor); Mn2+ (the enzyme requires either Mg2+ or Mn2+ as metal cofactor)
Function: metabolism (the enzyme is involved in squalene synthesis and sterol metabolism); squalene does not accumulate significantly in CrSQS-overexpressing cells, although conversion of farnesyl diphosphate to squalene is enhanced by overexpression of enzyme CrSQS; physiological function (the enzyme is involved in squalene synthesis and sterol metabolism)
Localisation: endoplasmic reticulum membrane (CrSQS protein has two putative transmembrane domains at the C-terminus, Phe398-Glu420 and Gln436-Leu458)
Variants: CrSQS-overexpression increases the rate of conversion of 14C-labeled farnesylpyrophosphate into squalene but does not lead to overaccumulation of squalene. Addition of terbinafine causes the accumulation of squalene and suppression of cell survival. In CrSQE-knockdown lines, the expression level of CrSQE is reduced by 59-76% of that in wild-type cells, and significant levels of squalene accumulate without any growth inhibition. In co-transformation lines with CrSQS-overexpression and squalene epoxidase CrSQE-knockdown, the level of squalene is not increased significantly compared with that in solitary CrSQE knockdown lines
Subunits: x * 46000, recombinant C-terminally His6-tagged and truncated enzyme, SDS-PAGE, x * 57000, recombinant full-length enzyme, SDS-PAGE
Molecular weight: 46000 Da; 57000 Da
Cloning: gene CrSQS, a single-copy gene, DNA and amino acid sequence determination and analysis, sequence comparisons, recombinant functional expression of C-terminally His6-tagged enzyme, with the hydrophobic transmembrane regions removed, in Escherichia coli. Transient expression of full-length GFP-tagged CrSQS and GFP-tagged squalene epoxidase CrSQE in onion epidermal tissue suggests that both proteins are co-localized in the endoplasmic reticulum. Overexpression of gene CrSQS in Chlamydomonas reinhardtii mutant strain UVM4 under the regulation of the constitutive PsaD promoter, squalene does not accumulate significantly in CrSQS-overexpressing cells, although conversion of farnesyl diphosphate to squalene is enhanced by overexpression of enzyme CrSQS
Purification: recombinant C-terminally His6-tagged and truncated enzyme from Escherichia coli by cobalt affinity chromatography
Names used: CrSQS; SQS

Zha, L.; Liu, S.; Su, P.; Yuan, Y.; Huang, L. Cloning, prokaryotic expression and functional analysis of squalene synthase (SQS) in Magnolia officinalis (2016), Protein Expr. Purif., 120, 28-34.
Organisms: Magnolia officinalis
Protein: A0A140DJS0 (collected in autumn 2014, from Qianshan County in Anhui Province, China, gene MoSQS)
Localisation: membrane
Source tissue: leaf
Variants: construction of a soluble functional transmembrane domain-deleted (385-409 aa) MoSQS mutant (MoSQSDELTATM)
Cloning: gene MoSQS, DNA and amino acid sequence determination and analysis, sequence comparisons and phylogenetic analysis, a transmembrane domain-deleted (385-409 aa) MoSQS mutant (MoSQSDELTATM) can be functionally expressed in soluble form in Escherichia coli strain Transetta (DE3)

Lee, P.Y.; Yong, V.C.; Rosli, R.; Gam, L.H.; Chong, P.P. Cloning, expression and purification of squalene synthase from Candida tropicalis in Pichia pastoris (2014), Protein Expr. Purif., 94, 15-21.
Organisms: Candida tropicalis, Candida tropicalis ATCC MYA-3404
Protein: CTRG_01858 (C5M7M6) (gene ERG9) [Candida tropicalis, Candida tropicalis ATCC MYA-3404]
Natural substrates and products: 2 (2E,6E)-farnesyl diphosphate + NADPH + H+ -> squalene + 2 diphosphate + NADP+ [Candida tropicalis, Candida tropicalis ATCC MYA-3404]
Cofactors: NADPH [Candida tropicalis]
Localisation: membrane [Candida tropicalis]; microsome [Candida tropicalis]
Variants: heterologous expression of antigenic enzyme from Candida tropicalis in Pichia pastoris can be exploited for large-scale production [Candida tropicalis]
Subunits: x * 57000, recombinant His6-tagged enzyme, SDS-PAGE, x * 55000, about, sequence calculation of His6-tagged enzyme [Candida tropicalis]
Molecular weight: 55000 Da [Candida tropicalis]; 57000 Da [Candida tropicalis]
Cloning: gene ERG9, recombinant expression of C-terminally His6-tagged enzyme in Pichia pastoris strain GS115 [Candida tropicalis]
Purification: recombinant His6-tagged enzyme from Pichia pastoris strain GS115 by metal affinity chromatography to 97% purity [Candida tropicalis]
Names used: SQS [Candida tropicalis]

Filiz, E.; Ozyigit, I.; Vatansever, R. Comparative analyses of squalene synthase (SQS) proteins in poplar and pine by using bioinformatics tools (2016), Tree Genet. Genomes, 12, 32.
Organisms: Pinus massoniana, Populus trichocarpa
Protein: Sqs (W6D7A6) [Pinus massoniana]; POPTR_009G123100 (B9HRH0) (gene PtSQS) [Populus trichocarpa]
Natural substrates and products: 2 (2E,6E)-farnesyl diphosphate + NADPH + H+ -> squalene + 2 diphosphate + NADP+ [Populus trichocarpa, Pinus massoniana]
Substrates and products: 2 (2E,6E)-farnesyl diphosphate -> diphosphate + presqualene diphosphate (first reaction) [Populus trichocarpa, Pinus massoniana]; 2 (2E,6E)-farnesyl diphosphate + NADPH + H+ -> squalene + 2 diphosphate + NADP+ (farnesyl diphosphate forms hydrogen bonds with enzyme residues Arg49, Arg74, Ser48, and Val47 of conserved 77DTVED81 motif) [Pinus massoniana]; 2 (2E,6E)-farnesyl diphosphate + NADPH + H+ -> squalene + 2 diphosphate + NADP+ (farnesyl diphosphate forms hydrogen bonds with enzyme residues Asp81, Asp217, Glu80, and Gln206 of conserved 77DTVED81 and 213DYLED217 motifs) [Populus trichocarpa]; presqualene diphosphate + NAD(P)H + H+ -> squalene + diphosphate + NAD(P)+ (second reaction) [Populus trichocarpa, Pinus massoniana]
Cofactors: NADPH [Populus trichocarpa, Pinus massoniana]
Metals and ions: Mg2+ (required) [Populus trichocarpa, Pinus massoniana]
Function: evolution (phylogenetic analysis of SQS enzymes in plants shows highly similar conserved pattern including 77DTVED81 and 213DYLED217 motifs, which are rich in aspartic acids involved in FPP binding) [Populus trichocarpa, Pinus massoniana]; molecular docking study, overview [Populus trichocarpa, Pinus massoniana]; physiological function (the enzyme squalene synthase catalyzes the first committed step in sterol biosynthesis by condensing two molecules of farnesyl diphosphate into squalene in two reaction steps) [Populus trichocarpa, Pinus massoniana]
Subunits: x * 46600, about, sequence calculation [Pinus massoniana]; x * 47300, about, sequence calculation [Populus trichocarpa]
Molecular weight: 46600 Da [Pinus massoniana]; 47300 Da [Populus trichocarpa]
pI: 6.86 (sequence calculation) [Populus trichocarpa]; 7.92 (sequence calculation) [Pinus massoniana]
Cloning: gene PmSQS, DNA and amino acid sequence determination and analysis, sequence comparison and phylogenetic analysis [Pinus massoniana]; gene PtSQS, DNA and amino acid sequence determination and analysis, sequence comparison and phylogenetic analysis [Populus trichocarpa]
Names used: SQS [Populus trichocarpa, Pinus massoniana]

Bell, S.A.; Niehaus, T.D.; Nybo, S.E.; Chappell, J. Structure-function mapping of key determinants for hydrocarbon biosynthesis by squalene and squalene synthase-like enzymes from the green alga Botryococcus braunii race B (2014), Biochemistry, 53, 7570-7581 .
Organisms: Botryococcus braunii
Protein: BSS (Q9SDW9) (race B)
Natural substrates and products: 2 (2E,6E)-farnesyl diphosphate + NADPH + H+ -> squalene + 2 diphosphate + NADP+; squalene and botryococcene are branched-chain, triterpene compounds that arise from the head-to-head condensation of two molecules of farnesyl diphosphate to yield 1'-1 and 1'-3 linkages, respectively. Different enzymes are responsible for botryococcene and squalene biosynthesis in the green alga Botryococcus braunii race B. The specificity for the 1'-1 and 1'-3 linkages is controlled by residues in the active sites that can mediate catalytic specificity. Identification of several amino acid positions contributing to the rearrangement of the cyclopropyl intermediate to squalene, The same positions do not appear to be sufficient to account for the cyclopropyl rearrangement to give botryococcene, oerview
Substrates and products: analysis of substrate specificity, overview; presqualene diphosphate + NADPH + H+ -> squalene + diphosphate + NADP+
Cofactors: NADPH
Metals and ions: Mg2+ (required)
Function: proposed catalytic cascades for the enzyme-mediated biosynthesis of squalene and botryococcene, and molecular modeling of Botryococcus braunii botryococcene and squalene synthase enzymes, overview. Substrate docking and molecular modeling; physiological function (squalene and botryococcene are branched-chain, triterpene compounds that arise from the head-tohead condensation of two molecules of farnesyl diphosphate to yield 1'-1 and 1'-3 linkages, respectively)
Localisation: membrane (bound)
Variants: A177N (site-directed mutagenesis, mutant substrate specificity and activity compared to the wild-type); A177N/Q213G (site-directed mutagenesis, mutant substrate specificity and activity compared to the wild-type, the mutant has lost the first reaction step but retains a greater level of the second reaction step for the conversion of presqualene diphosphate to squalene); D220A (site-directed mutagenesis, mutant substrate specificity and activity compared to the wild-type); D224A (site-directed mutagenesis, mutant substrate specificity and activity compared to the wild-type); D79A (site-directed mutagenesis, mutant substrate specificity and activity compared to the wild-type); D83A (site-directed mutagenesis, mutant substrate specificity and activity compared to the wild-type); E223A (site-directed mutagenesis, mutant substrate specificity and activity compared to the wild-type); E82A (site-directed mutagenesis, mutant substrate specificity and activity compared to the wild-type); G207Q (site-directed mutagenesis, mutant substrate specificity and activity compared to the wild-type); N171A (site-directed mutagenesis, mutant substrate specificity and activity compared to the wild-type); N171A/G207Q (site-directed mutagenesis); Q213G (site-directed mutagenesis, mutant substrate specificity and activity compared to the wild-type); Q213N (site-directed mutagenesis, mutant substrate specificity and activity compared to the wild-type); R219A (site-directed mutagenesis, mutant substrate specificity and activity compared to the wild-type); R76A (site-directed mutagenesis, mutant substrate specificity and activity compared to the wild-type); V176N (site-directed mutagenesis, mutant substrate specificity and activity compared to the wild-type); V176N/A177N (site-directed mutagenesis, mutant substrate specificity and activity compared to the wild-type); Y172A (site-directed mutagenesis, mutant substrate specificity and activity compared to the wild-type); Y172F (site-directed mutagenesis, mutant substrate specificity and activity compared to the wild-type)
pH optimum: 7.3 (assay at)
Temperature optimum: 37 °C (assay at)
Cloning: gene BbSS, sequence comparisons, recombinant expression of C-terminally truncated wild-type and mutant enzymes BbSS, lacking 65 amino acids, in Escherichia coli strain BL21(DE3)
Names used: BbSS

Zhao, H.; Tang, Q.; Mo, C.; Bai, L.; Tu, D.; Ma, X. Cloning and characterization of squalene synthase and cycloartenol synthase from Siraitia grosvenorii (2017), Acta Pharm. Sin. B, 7, 215-222 .
Organisms: Siraitia grosvenorii
Protein: K7NBW9
Localisation: cytoplasm (combined in silico prediction and subcellular localization, experiments in tobacco indicate that squalene synthase is probably in the cytoplasm or on the cytoskeleton. The squalene synthase protein has two transmembrane regions in the C-terminal)
Source tissue: fruit (significantly higher levels in fruits than in other tissues); leaf (low activity); root (low activity); stem (low activity)
Subunits: x * 47500, calculated from sequence
pI: 7.15 (calculated from sequence)
Cloning: full-length cDNAs of SgSQS is cloned by a rapid amplification of cDNA-ends with polymerase chain reaction approach. Transient expression in Nicotiana benthsmiana
Names used: SgSQS

Song, J.; Shang, N.; Baig, N.; Yao, J.; Shin, C.; Kim, B.K.; Li, Q.; Malwal, S.R.; Oldfield, E.; Feng, X.; Guo, R.T. Aspergillus flavus squalene synthase as an antifungal target Expression, activity, and inhibition (2019), Biochem. Biophys. Res. Commun., 512, 517-523 .
Organisms: Aspergillus flavus, Aspergillus flavus AF70
Protein: A0A2P2GY60 [Aspergillus flavus, Aspergillus flavus AF70]
Natural substrates and products: 2 (2E,6E)-farnesyl diphosphate + NADPH + H+ -> squalene + 2 diphosphate + NADP+ [Aspergillus flavus, Aspergillus flavus AF70]
Substrates and products: 2 (2E,6E)-farnesyl diphosphate + NADPH + H+ -> squalene + 2 diphosphate + NADP+ (overall reaction) [Aspergillus flavus, Aspergillus flavus AF70]
Cofactors: NADPH [Aspergillus flavus]
Inhibitors (-): BPH-652 (potent inhibitor) [Aspergillus flavus]; celastrol (binds to the enzyme in a noncompetitive manner, but does not bind covalently. Celastrol also inhibits growth of the highly virulent Aspergillus fumigatus by inhibiting flavin-dependent monooxygenase siderophore A , it may be a promising multi-target lead for antifungal development) [Aspergillus flavus]; zaragozic acid (potent inhibitor) [Aspergillus flavus]
IC50: 0.00083 mM for celastrol (pH 7.4, temperature not specified in the publication) [Aspergillus flavus]
KM: 0.01 mM for NADPH (pH 7.4, temperature not specified in the publication) [Aspergillus flavus]; 0.061 mM for (2E,6E)-farnesyl diphosphate (pH 7.4, temperature not specified in the publication) [Aspergillus flavus]
kcat: 0.027 s-1 for (2E,6E)-farnesyl diphosphate (pH 7.4, temperature not specified in the publication) [Aspergillus flavus]; 0.039 s-1 for NADPH (pH 7.4, temperature not specified in the publication) [Aspergillus flavus]
Molecular weight: 427178 Da (MALDI-TOF analysis) [Aspergillus flavus]
Application: agriculture (squalene synthase is an antifungal target) [Aspergillus flavus]
Names used: SQS [Aspergillus flavus]

Su, H.; Liu, Y.; Xiao, Y.; Tan, Y.; Gu, Y.; Liang, B.; Huang, H.; Wu, Y. Molecular and biochemical characterization of squalene synthase from Siraitia grosvenorii (2017), Biotechnol. Lett., 39, 1009-1018 .
Organisms: Siraitia grosvenorii
Protein: A0A192YD12
Natural substrates and products: 2 (2E,6E)-farnesyl diphosphate + NADPH + H+ -> squalene + 2 diphosphate + NADP+
Cofactors: NADPH
KM: 0.0055 mM for (2E,6E)-farnesyl diphosphate (pH 7.4, 37°C); 0.099 mM for NADPH (pH 7.4, 37°C)
Localisation: membrane (the enzyme has two transmembrane domains at its C-terminus)
Source tissue: exocarp (mRNA expression in stem and root are about twice as much as that in leaf and peel); leaf (mRNA expression in stem and root are about twice as much as that in leaf and peel); root (mRNA expression in stem and root are about twice as much as that in leaf and peel); stem (mRNA expression in stem and root are about twice as much as that in leaf and peel)
Subunits: monomer (1 * 48000, calculated from sequence)
pH optimum: 7.5
Temperature optimum: 37 °C
Temperature range: 25-50 °C (25°C: about 70% of maximal activity, 50°C: about 55% of maximal activity)
pI: 7.3 (calculated from sequence)
Cloning: full-length SgSQS with measurable catalytic activity is expressed in Escherichia coli
Names used: SgSQS

Liu, G.; Fu, J. Squalene synthase cloning and functional identification in wintersweet plant (Chimonanthus zhejiangensis) (2018), Bot. Stud., 59, 30 .
Organisms: Chimonanthus grammatus, Chimonanthus salicifolius, Chimonanthus zhejiangensis
Protein: M. C. Liu [Chimonanthus grammatus]; A0A3G3C7V3 (S. Y. Hu) [Chimonanthus salicifolius]; A0A3G3C7U6 (M. C. Liu) [Chimonanthus zhejiangensis]
Natural substrates and products: 2 (2E,6E)-farnesyl diphosphate + NAD(P)H + H+ -> squalene + 2 diphosphate + NAD(P)+ [Chimonanthus salicifolius, Chimonanthus zhejiangensis, Chimonanthus grammatus]
Substrates and products: 2 (2E,6E)-farnesyl diphosphate + NAD(P)H + H+ -> squalene + 2 diphosphate + NAD(P)+ (overall reaction) [Chimonanthus salicifolius, Chimonanthus zhejiangensis, Chimonanthus grammatus]
Source tissue: leaf [Chimonanthus salicifolius, Chimonanthus zhejiangensis, Chimonanthus grammatus]
Cloning: expression in Escherichia coli [Chimonanthus salicifolius, Chimonanthus zhejiangensis, Chimonanthus grammatus]
Names used: SQS [Chimonanthus salicifolius, Chimonanthus zhejiangensis, Chimonanthus grammatus]

Katselou, M.G.; Matralis, A.N.; Kourounakis, A.P. Developing potential agents against atherosclerosis Design, synthesis and pharmacological evaluation of novel dual inhibitors of oxidative stress and squalene synthase activity (2017), Eur. J. Med. Chem., 138, 748-760 .
Organisms: Rattus norvegicus
Protein: Fdft1 (Q02769)
Natural substrates and products: 2 (2E,6E)-farnesyl diphosphate + NADPH + H+ -> squalene + 2 diphosphate + NADP+
Inhibitors (-): 2-(trans-4-stilbenyl)-4-methyl-morpholin-2-ol; 3-(trans-4-stilbenyl)octahydropyridino[2,1-c][1,4]oxazin-3-ol; 4-methyl-2-(3',5'-di-tert-butyl-4'-hydroxy-4-biphenyl)-3,4-dihydro-2H-1,4-benzothiazine-2-ol; 4-methyl-2-(4'-hydroxybiphenyl)-3,4-dihydro-2H-1,4-benzothiazin-2-ol; 4-methyl-2-(4'-trifluromethyl-4-biphenyl)-3,4-dihydro-2H-1,4-benzothiazine-2-ol; 4-methyl-2-phenyl-3,4-dihydro-2H-benzothiazin-2-ol; 4-methyl-2-phenyl-3,4-dihydro-2H-benzoxazin-2-ol
IC50: 0.0065 mM for 4-methyl-2-(3',5'-di-tert-butyl-4'-hydroxy-4-biphenyl)-3,4-dihydro-2H-1,4-benzothiazine-2-ol (pH and temperature not specified in the publication); 0.007 mM for 2-(trans-4-stilbenyl)-4-methyl-morpholin-2-ol (pH and temperature not specified in the publication); 0.0085 mM for 4-methyl-2-(4'-hydroxybiphenyl)-3,4-dihydro-2H-1,4-benzothiazin-2-ol (pH and temperature not specified in the publication); 0.014 mM for 4-methyl-2-(4'-trifluromethyl-4-biphenyl)-3,4-dihydro-2H-1,4-benzothiazine-2-ol (pH and temperature not specified in the publication); 0.028 mM for 4-methyl-2-phenyl-3,4-dihydro-2H-benzothiazin-2-ol (pH and temperature not specified in the publication); 0.042 mM for 3-(trans-4-stilbenyl)octahydropyridino[2,1-c][1,4]oxazin-3-ol (pH and temperature not specified in the publication); 0.05 mM for 4-methyl-2-phenyl-3,4-dihydro-2H-benzoxazin-2-ol (pH and temperature not specified in the publication)
Localisation: microsome
Names used: SQS